flavonoid biosynthesis (in equisetum) (MetaCyc pathway; reactions matched in BKMS-react)

1. 3 malonyl-CoA + 4-coumaroyl-CoA = 4 CoA + naringenin chalcone + 3 CO2
   enzyme: acridone synthase (EC 2.3.1.159); chalcone synthase (EC 2.3.1.74) [Arabidopsis thaliana CHS; Bacillus subtilis subsp. subtilis str. 168 bcsA]
   note: multi-step reaction; natural substrates, multi-step reaction
   ids: KEGG R01613; MetaCyc NARINGENIN-CHALCONE-SYNTHASE-RXN; SABIO-RK 1758; BRENDA BR44076
2. (2S)-naringenin + 2-oxoglutarate + O2 = (2R,3R)-dihydrokaempferol + succinate + CO2
   enzyme: flavanone 3-dioxygenase (EC 1.14.11.9) [Arabidopsis thaliana F3H, FLS1]
   note: flavanone 3beta-hydroxylase; natural substrates
   ids: KEGG R02444; MetaCyc NARINGENIN-3-DIOXYGENASE-RXN; BRENDA BS288657,BS402787
3. (2S)-naringenin + 2-oxoglutarate + O2 = apigenin + succinate + H2O + CO2
   enzyme: anthocyanidin synthase (EC 1.14.20.4) [Arabidopsis thaliana LDOX]; flavone synthase I (EC 1.14.20.5)
   note: flavone synthase I; natural substrates
   ids: KEGG R02445; MetaCyc RXN-7686; BRENDA BS371268
4. (2S)-naringenin + dioxygen + reduced [NADPH-hemoprotein reductase] = (2S)-eriodictyol + oxidized [NADPH-hemoprotein reductase] + H2O + H+
   enzyme: flavonoid 3'-monooxygenase (EC 1.14.14.82) [Arabidopsis thaliana CYP75B1]
   note: natural substrates, generic, protein
   ids: MetaCyc RXN-7652
5. eriodictyol + 2-oxoglutarate + O2 = (2R,3R)-dihydroquercetin + succinate + CO2
   enzyme: flavanone 3-dioxygenase (EC 1.14.11.9) [Arabidopsis thaliana F3H, FLS1]
   note: flavanone 3beta-hydroxylase; natural substrates
   ids: KEGG R03640; MetaCyc RXN-7775; BRENDA BS288658,BS424801
6. (+)-trans-dihydrokaempferol + 2-oxoglutarate + O2 = kaempferol + succinate + CO2 + H2O
   enzyme: flavone synthase I (EC 1.14.20.5); flavonol synthase (EC 1.14.20.6) [Arabidopsis thaliana FLS1, FLS3, FLS4, FLS5, FLS6]
   note: Dihydrokaempferol dioxygenase   flavonol synthase; natural substrates
   ids: KEGG R03126; MetaCyc RXN1F-93; BRENDA BS371221,BS373077
7. (2R,3R)-trans-dihydroquercetin + 2-oxoglutarate + O2 = quercetin + succinate + CO2 + H2O
   enzyme: anthocyanidin synthase (EC 1.14.20.4) [Arabidopsis thaliana LDOX]; flavonol synthase (EC 1.14.20.6) [Arabidopsis thaliana FLS1, FLS3, FLS4, FLS5, FLS6]
   note: flavonol synthase; natural substrates
   ids: KEGG R02160; MetaCyc RXN-527; SABIO-RK 2139; BRENDA BS371257,BS373098
8. (2S)-eriodictyol + 2-oxoglutarate + O2 = luteolin + succinate + CO2 + H2O
   enzyme: flavone synthase I (EC 1.14.20.5)
   note: flavone synthase I; natural substrates
   ids: KEGG R03590; MetaCyc RXN-7687; BRENDA BS386857
9. (2S)-eriodictyol + reduced [NADPH-hemoprotein reductase] + dioxygen = (2S)-dihydrotricetin + oxidized [NADPH-hemoprotein reductase] + H2O
   enzyme: no enzyme assigned
   note: natural substrates, generic, protein
   ids: MetaCyc RXN-7921
10. naringenin chalcone = naringenin
   enzyme: chalcone isomerase (EC 5.5.1.6) [Arabidopsis thaliana CHI1, CHI2, CHI3]
   note: chalcone isomerase; natural substrates
   ids: KEGG R02446; MetaCyc APIGNAR-RXN; SABIO-RK 2380; BRENDA BS380128
Gene names in square brackets are Swiss-Prot proteins with that EC number.